Reaction: Ganciclovir phosphate (MNXM167786) + ADP (MNXM40333) = ATP (MNXM3) + ganciclovir (MNXM54358)
Not balanced or not checked.
Compounds:
- Ganciclovir phosphate (MNXM167786; sabiorkM:22911), C9H16N5O8P, charge 0, SMILES N=C1N=C(O)C2=C(N1)N(COC(CO)CO)C=N2.O=P(O)(O)O
- ADP (MNXM40333; chebi:456216), C10H12N5O10P2, charge -3, SMILES NC1=NC=NC2=C1N=CN2[C@@H]1O[C@H](COP(=O)([O-])OP(=O)([O-])[O-])[C@@H](O)[C@H]1O
- ATP (MNXM3; chebi:30616), C10H12N5O13P3, charge -4, SMILES NC1=NC=NC2=C1N=CN2[C@@H]1O[C@H](COP(=O)([O-])OP(=O)([O-])OP(=O)([O-])[O-])[C@@H](O)[C@H]1O
- ganciclovir (MNXM54358; chebi:465284), C9H13N5O4, charge 0, SMILES NC1=NC2=C(N=CN2COC(CO)CO)C(=O)N1

The same reaction in each source database:
- SABIO-RK: ATP + Ganciclovir = ADP + Ganciclovir phosphate

Names: thymidine kinase
EC numbers: 2.7.1.21 (thymidine kinase)
Source identifiers: SABIO-RK 7814
MetaNetX MNXR133496
